Organism: Bdellovibrio bacteriovorus (strain ATCC 15356 / DSM 50701 / NCIMB 9529 / HD100)

Member: o-succinylbenzoate synthase, gene menC (Bd0547), UniProt Q6MQC7, EC 4.2.1.113
  (1R,6R)-6-hydroxy-2-succinyl-cyclohexa-2,4-diene-1-carboxylate = 2-succinylbenzoate + H2O [RHEA:10196] PMID:24872444
  Cofactors: a divalent metal cation
  Function: Converts 2-succinyl-6-hydroxy-2,4-cyclohexadiene-1-carboxylate (SHCHC) to 2-succinylbenzoate (OSB) (PubMed:24872444). Does not show N-succinylamino acid racemase (NSAR) activity with N-succinyl-L-phenylglycine as substrate (PubMed:24872444).
  Evidence for the pathway: by similarity

Pathway: phylloquinone biosynthesis (cofactor biosynthesis) in Bdellovibrio bacteriovorus (strain ATCC 15356 / DSM 50701 / NCIMB 9529 / HD100).
